MNXR139924: reaction in the MetaNetX namespace

Reaction: NADH (MNXM10) + H(+) (MNXM1) + (3E)-2-oxohex-3-enedioate (MNXM739652) = 2-oxoadipate (MNXM263) + NAD(+) (MNXM8)
Mass and charge balanced.
Compounds:
- NADH (MNXM10; chebi:57945), C21H27N7O14P2, charge -2, SMILES NC(=O)C1=CN([C@@H]2O[C@H](COP(=O)([O-])OP(=O)([O-])OC[C@H]3O[C@@H](N4C=NC5=C4N=CN=C5N)[C@H](O)[C@@H]3O)[C@@H](O)[C@H]2O)C=CC1
- H(+) (MNXM1; mnx:PROTON), H, charge 1, SMILES [H+]
- (3E)-2-oxohex-3-enedioate (MNXM739652; chebi:64908), C6H4O5, charge -2, SMILES O=C([O-])C/C=C/C(=O)C(=O)[O-]
- 2-oxoadipate (MNXM263; chebi:57499), C6H6O5, charge -2, SMILES O=C([O-])CCCC(=O)C(=O)[O-]
- NAD(+) (MNXM8; chebi:57540), C21H26N7O14P2, charge -1, SMILES NC(=O)C1=CC=C[N+]([C@@H]2O[C@H](COP(=O)([O-])OP(=O)([O-])OC[C@H]3O[C@@H](N4C=NC5=C4N=CN=C5N)[C@H](O)[C@@H]3O)[C@@H](O)[C@H]2O)=C1
EC numbers: 1.1.1

The same reaction in each source database:
- MetaCyc 2-AMINOMUCONATE-REDUCTASE-RXN: 2-oxoadipate + NAD+ <= (3E)-2-oxohex-3-enedioate + NADH + H+
- ModelSEED rxn44063: NAD + 2-Oxoadipate = NADH + H+ + (3E)-2-oxohex-3-enedioate
